Regulon: UxuR regulon
Species: Oceanobacillus iheyensis HTE831
Database: RegPrecise 3
Biological process: Glucuronate utilization
Regulator family: LacI
Regulator locus tag: OB3410
Regulog: UxuR - Bacillales
Regulator type: Transcription factor
Regulation mode: repressor
Size: 3 genes in 2 operons
Method: comparative genomics reconstruction; positions are relative to the first gene's start codon

Regulated operons:
- uxuR. Site: TTATAACAACGTTGTTATTT at -106 (score 7). Genes: uxuR (OB3410): Predicted glucuronate utilization transcriptional regulator UxuR, LacI family.
- uxaE-uxaC. Site: AAATAACAACGTTGTTATTT at -57 (score 7). Genes: uxaE (OB0366): D-tagaturonate epimerase; uxaC (OB0367): Uronate isomerase (EC 5.3.1.12).
